CD6 (CD6 molecule)
Signalling relations curated in SPIKE. Organism: Homo sapiens.

Interacts with: SDCBP [PMID 16034076]